Macrophages in CTD-ILD
The Role of Macrophages in Connective Tissue Disease-Associated Interstitial Lung Disease: Focusing on Molecular Mechanisms and Potential Treatment Strategies. Chia-Chun Tseng, et al. Int J Mol Sci. 2023 Aug;24(15). PMC10419312, F2

Roles of macrophages in CTD-ILD. The figure depicts mechanisms through which macrophages modulate CTD-ILD. In DM-ILD, macrophages express resistin. Resistin activates the NFκB signaling pathway, increasing the secretion of IL-1, IL-6, and TNF-α. This triggers the expression of resistin in macrophages, creating a self-perpetuating reaction to mediate the inflammatory pathogenesis of DM-ILD. In MPA-ILD, macrophages secrete CCL2, which attracts more macrophages to infiltrate. The recruited macrophages produce CCL2, initiating a self-propagating response. Meanwhile, CCL2 stimulates fibroblast differentiation into myofibroblasts and generates ECM, leading to exaggerated lung fibrosis. In RA-ILD, macrophages are implicated in three ways: (1) Exaggerated IL-6 secretion by macrophages triggers the proliferation of GM-CSF-producing T cells, and GM-CSF recruits neutrophil infiltration into the lung, leading to RA-ILD progression. (2) Macrophage-derived SDC2 interferes with PI3K/Akt signaling, decreases PAD2 in fibroblasts, and reduces collagen deposition in the lungs. (3) Macrophages produce high levels of TNF, which leads to an inflammatory phase predominated by cellular infiltration into the lungs and a subsequent shift to a fibrotic phase with irreversible collagen deposition. In SSc-ILD, six pathways are activated by macrophages to drive SSc-ILD: (1) Macrophages produce increased CCL18, which facilitates collagen production. (2) Macrophages release increased fibronectin, which induces fibroblast proliferation and collagen deposition. (3) Immune complexes stimulate the production of M-CSF and IL-6, which further induce OPN from monocytes. In turn, OPN triggers fibroblast migration, driving fibrosis progression. (4) SSc-ILD shows decreased PLXNC1 expression in macrophages, which boosts macrophage migration. (5) RGC32 promotes iNOS/IL-1β-directed inflammation through NFκB signaling and subsequently enhances the fibrotic response. (6) Macrophage-derived YKL-40, which is increased in SSc-ILD, promotes fibroblast proliferation. Red arrow—increase; Blue arrow—decrease; Black arrow—lead to

Automatic matches of the figure's words to Homo sapiens gene names (unchecked): CCL2, SDC2, TNF, CCL18
